Organism: Homo sapiens

Complexes listed under this subunit:
1. [this subunit] x2 [PDB; PDB:4r14]
2. COP9: COPS2, GPS1, [this subunit], COPS5, COPS4, COPS7B, COPS7A, COPS3 [SPIKE]
3. HT_DM_Cluster105: COPS2, [this subunit], COPS4, COPS7B, COPS7A, COPS3 [Compleat; PMID 22036573]
4. COP9 signalosome variant 2: COPS2, GPS1, [this subunit], COPS5, COPS8, COPS4, COPS7B, COPS3 [ComplexPortal, SIGNOR; PMID 14755292]
5. COP9 signalosome variant 1: COPS2 x2, GPS1 x2, [this subunit] x2, COPS5 x2, COPS8 x2, COPS4 x2, COPS7A x2, COPS3 x2 [CORUM, ComplexPortal, PDB, SIGNOR; PMID 9535219, 14755292; PDB:4d10, PDB:4wsn, PDB:4d18]

Subunit: COPS6